Candidate Homo sapiens genes, from OCR of the figure and alias matching: SHE, GRB2, ABCC4, ABCG2
Candidate Mus musculus genes, from OCR of the figure and alias matching: She, Grb2, ras, Abcc4, Abcg2

Caption: The net excretion of urate in the human urine depends on the balance between urate reabsorption and secretion, mediated by separate sets of urate transporters in the proximal tubule. (A) Urate reabsorption: The sodium-driven SMCT1 and SMCT2 transporters increase the intracellular pool of organic anions such as nicotinate or pyrazinoate (PZA), which function in urate/anion exchange mediated by URAT1 and OAT10. OAT4 in contrast exchanges apical urate for divalent anions. The membrane potential-driven GLUT9a functions as the exclusive exit pathway for reabsorbed urate from proximal tubule into blood. (B) Urate secretion: In a sodium dependent process involving the collaboration of NADC3, urate enters at the basolateral membrane in exchange with alpha-ketoglutarate, mediated by OAT1 and OAT3. Urate is transported across the apical surface into the tubular lumen via MRP4, ABCG2, NPT1, and NPT4. (C) Regulation of urate transport by insulin signaling: Insulin binding to its receptor (INSR) leads to the activation of insulin receptor substrate (IRS), Akt, ERK1/2, p38 MAPK and PKC. The general effect of insulin on urate transport (reabsorption or secretion) is indicated. Genistein, a phosphotyrosine kinase (PTK)-specific inhibitor; LY 295002, a PI3K-specific inhibitor; PD98059, a MEK/ERK-specific inhibitor; SB 203580, a p38 MAPK-specific inhibitor; BMI, bisindolylmaleimide 1-hydrochloride, a protein kinase C (PKC)-specific inhibitor.
Paper: Genetic and Physiological Effects of Insulin on Human Urate Homeostasis. Asim K. Mandal, et al. Front Physiol. 2021;12:713710. PMC8366499, F1
Pathway figure: Genetic and Physiological Effects of Insulin on Human Urate Homeostasis
